EC 2.3.1.30: serine O-acetyltransferase

Class: Transferases (EC 2.-.-.-) > Acyltransferases (EC 2.3.-.-) > Transferring groups other than amino-acyl groups (EC 2.3.1.-)
Reaction catalysed:
- L-serine + acetyl-CoA = O-acetyl-L-serine + CoA
Rhea reactions: L-serine + acetyl-CoA = O-acetyl-L-serine + CoA (RHEA:24560)
Pathways recorded on its proteins:
- Amino-acid biosynthesis; L-cysteine biosynthesis; L-cysteine from L-serine (41)
- Antibiotic biosynthesis (1)

Swiss-Prot proteins (43 in 34 organisms):
- Arabidopsis thaliana (Mouse-ear cress): SAT1 (Q42588), SAT2 (Q8S895), SAT3 (Q39218), SAT4 (Q8W2B8), SAT5 (Q42538)
- Azotobacter chroococcum mcd 1: nifP (P23145)
- Bacillus licheniformis (strain ATCC 14580 / DSM 13 / JCM 2505 / CCUG 7422 / NBRC 12200 / NCIMB 9375 / NCTC 10341 / NRRL NRS-1264 / Gibson 46): cysE (Q65PC9)
- Bacillus pumilus (strain SAFR-032): cysE (A8F961)
- Bacillus subtilis (strain 168): cysE (Q06750)
- Buchnera aphidicola subsp. Acyrthosiphon pisum (strain APS) (Acyrthosiphon pisum symbiotic bacterium): cysE (P57162)
- Buchnera aphidicola subsp. Baizongia pistaciae (strain Bp): cysE (Q89B11)
- Buchnera aphidicola subsp. Schizaphis graminum (strain Sg): cysE (P32003)
- Escherichia coli (strain K12): cysE (P0A9D4)
- Escherichia coli O157:H7: cysE (P0A9D6)
- Escherichia coli O6:H1 (strain CFT073 / ATCC 700928 / UPEC): cysE (P0A9D5)
- Haemophilus influenzae (strain ATCC 51907 / DSM 11121 / KW20 / Rd): cysE (P43886)
- Helicobacter pylori (strain ATCC 700392 / 26695) (Campylobacter pylori): cysE (P71405)
- Helicobacter pylori (strain J99 / ATCC 700824) (Campylobacter pylori J99): cysE (Q9ZK14)
- Lacticaseibacillus casei (Lactobacillus casei): cysE (A0A120HUS7)
- Lactobacillus acidophilus: metA (A0A1D3PCK2)
- Mycobacterium tuberculosis (strain ATCC 25618 / H37Rv): cysE (P95231)
- Oryza sativa subsp. japonica (Rice): SAT1 (Q8W0E4), SAT2 (Q10S58), SAT3 (Q0DUI1), SAT4 (Q10QH1), SAT5 (Q0DGG8)
- Pseudotsuga menziesii (Douglas-fir) (Abies menziesii): P85931
- Salmonella typhimurium (strain LT2 / SGSC1412 / ATCC 700720): cysE (P29847)
- Schizosaccharomyces pombe (strain 972 / ATCC 24843) (Fission yeast): SPAC1039.08 (Q9US33)
- Shigella flexneri: cysE (P0A9D7)
- Staphylococcus aureus (strain COL): cysE (Q5HIE6)
- Staphylococcus aureus (strain MRSA252): cysE (Q6GJE0)
- Staphylococcus aureus (strain MSSA476): cysE (Q6GBV9)
- Staphylococcus aureus (strain MW2): cysE (P67766)
- Staphylococcus aureus (strain Mu50 / ATCC 700699): cysE (P67764)
- Staphylococcus aureus (strain N315): cysE (P67765)
- Staphylococcus epidermidis (strain ATCC 12228 / FDA PCI 1200): cysE (Q8CTU2)
- Staphylococcus epidermidis (strain ATCC 35984 / DSM 28319 / BCRC 17069 / CCUG 31568 / BM 3577 / RP62A): cysE (Q5HRM4)
- Staphylococcus xylosus: cysE (P77985)
- Streptomyces lavendulae: dcsE (D2Z028)
- Synechococcus elongatus (strain ATCC 33912 / PCC 7942 / FACHB-805) (Anacystis nidulans R2): cysE (Q56002), srpH (Q59967)
- Synechocystis sp. (strain ATCC 27184 / PCC 6803 / Kazusa): cysE (P74089)
